EC 2.4.1.50: procollagen galactosyltransferase (BRENDA)
Reaction: UDP-alpha-D-galactose + procollagen 5-hydroxy-L-lysine = UDP + procollagen 5-(D-galactosyloxy)-L-lysine
Class: Transferases > Glycosyltransferases > Hexosyltransferases
Synonyms: B3GALT6, beta(1-O)galactosyltransferase, beta1,O galactosyltransferase GLT25D1, beta3GalT6, collagen beta(1-O)galactosyltransferase, collagen galactosyltransferase, collagen galactosyltransferase GLT25D1, collagen hydroxylysyl galactosyltransferase, collagen hydroxylysyl glycosylsyltransferase, galactosyltransferase II, galactosyltransferase, uridine diphosphogalactose-collagen, GLT25D1, GLT25D2, glycosyl transferase25domain 1, hydroxylysine galactosyltransferase, hydroxylysyl galactosyltransferase, LH3, lysyl hydroxylase 3, P3H1, PLOD2, procollagen lysyl hydroxylase 2, prolyl 3-hydroxylase 1, UDP galactose-collagen galactosyltransferase, UDPgalactose:5-hydroxylysine-collagen galactosyltransferase, uridine diphosphogalactose-collagen galactosyltransferase
KEGG pathways: Lysine degradation; Other types of O-glycan biosynthesis
MetaCyc pathways: procollagen hydroxylation and glycosylation

Kivirikko, K.I.; Myllylä, R. Posttranslational enzymes in the biosynthesis of collagen: intracellular enzymes (1982), Methods Enzymol., 82, 245-304.
Organisms: Cavia porcellus, Gallus gallus, Homo sapiens, Rattus norvegicus
Natural substrates and products: UDPgalactose + procollagen 5-hydroxy-L-lysine -> UDP + procollagen 5-(D-galactosyloxy)-L-lysine (involved in collagen biosynthesis, post-translational modification, probably involved in synthesis of carbohydrate units in complement) [Gallus gallus, Cavia porcellus, Homo sapiens, Rattus norvegicus]
Substrates and products: no acceptor: galactosylhydroxylysine [Gallus gallus]; no acceptor: free hydroxylysine [Gallus gallus, Cavia porcellus, Homo sapiens, Rattus norvegicus]; UDP-alpha-D-galactose + hydroxylysyl acceptor sites -> ? [Gallus gallus]; UDPgalactose + procollagen 5-hydroxy-L-lysine -> UDP + procollagen 5-(D-galactosyloxy)-L-lysine [Homo sapiens, Rattus norvegicus]; UDPgalactose + procollagen 5-hydroxy-L-lysine -> UDP + procollagen 5-(D-galactosyloxy)-L-lysine (triple helix conformation of native collagen at 30°C prevents glycosylation) [Gallus gallus]; UDPgalactose + procollagen 5-hydroxy-L-lysine -> UDP + procollagen 5-(D-galactosyloxy)-L-lysine (guinea pig skin collagen with sugar residues removed) [Gallus gallus, Cavia porcellus]; UDPgalactose + procollagen 5-hydroxy-L-lysine -> UDP + procollagen 5-(D-galactosyloxy)-L-lysine (bovine renal glomerular basement membrane) [Gallus gallus]; UDPgalactose + procollagen 5-hydroxy-L-lysine -> UDP + procollagen 5-(D-galactosyloxy)-L-lysine (bovine anterior lens capsule collagen with carbohydrate units removed) [Gallus gallus]; UDPgalactose + procollagen 5-hydroxy-L-lysine -> UDP + procollagen 5-(D-galactosyloxy)-L-lysine (gelatinized insoluble calf skin collagen) [Gallus gallus]; UDPgalactose + procollagen 5-hydroxy-L-lysine -> UDP + procollagen 5-(D-galactosyloxy)-L-lysine (acceptor specificity: requires free epsilon-amino group in hydroxylysyl-residues) [Gallus gallus]; UDPgalactose + procollagen 5-hydroxy-L-lysine -> UDP + procollagen 5-(D-galactosyloxy)-L-lysine (high specificity for galactosyl acceptor) [Gallus gallus, Cavia porcellus]; UDPgalactose + procollagen 5-hydroxy-L-lysine -> UDP + procollagen 5-(D-galactosyloxy)-L-lysine (denatured citrat-soluble rat skin collagen) [Gallus gallus]
Metals and ions: Mn2+ [Cavia porcellus, Rattus norvegicus]; Mn2+ (requirement) [Gallus gallus, Homo sapiens]; Mn2+ (optimal concentration: 2 mM) [Gallus gallus]; requires a bivalent cation [Gallus gallus]
Inhibitors (-): concanavalin A [Gallus gallus]; UDP [Gallus gallus, Homo sapiens]
KM: Km: 15-35 mg/ml, gelatinized calf skin collagen [Gallus gallus]; Km: 2-4 mg/ml, denatured citrate-soluble rat skin collagen [Gallus gallus]; 0.1-0.2 mM for hydroxylysyl acceptor sites [Gallus gallus]
Specific activity: 0.0147 µmol/min/mg [Gallus gallus]
Localisation: endoplasmic reticulum [Gallus gallus, Cavia porcellus, Homo sapiens, Rattus norvegicus]
Source tissue: blood platelet [Homo sapiens]; bone (embryo bone) [Rattus norvegicus]; embryo [Gallus gallus, Cavia porcellus, Homo sapiens]; embryo (embryo bone) [Rattus norvegicus]; kidney [Rattus norvegicus]; liver [Rattus norvegicus]; skin [Cavia porcellus]; skin (cultured fibroblasts) [Homo sapiens]
Post-translational modification: glycoprotein (probably a glycoprotein) [Gallus gallus]
pH optimum: 7-7.4 [Gallus gallus]
Temperature optimum: 37 °C (assay at) [Gallus gallus, Cavia porcellus, Homo sapiens, Rattus norvegicus]
Stability: unstable during purification [Gallus gallus]; unstable in crude extracts [Rattus norvegicus]
Purification: 1000fold [Gallus gallus]; partial [Gallus gallus]

Bosmann, H.B.; Eylar, E.H. Glycoprotein biosynthesis: the biosynthesis of the hydroxylysine-galactose linkage in collagen (1968), Biochem. Biophys. Res. Commun., 33, 340-346.
Organisms: Cavia porcellus
Substrates and products: no sugar donor: UDPglucose; no acceptors: galactose, glucose, glucosamine, N-acetylgalactosamine, lysine, hydroxyproline, threonine, serine, fetuin, native guinea pig collagen, glucose-free guinea pig skin collagen, native alpha1-glycoprotein; no acceptor: free hydroxylysine; no sugar donors: UDPxylose, GDPmannose, GDPfucose; UDPgalactose + alpha1-glycoprotein with sialic acid and galactose removed -> ? (less active than with guinea pig skin collagen with sugar residues removed); UDPgalactose + procollagen 5-hydroxy-L-lysine -> UDP + procollagen 5-(D-galactosyloxy)-L-lysine (guinea pig skin collagen with sugar residues removed); UDPgalactose + procollagen 5-hydroxy-L-lysine -> UDP + procollagen 5-(D-galactosyloxy)-L-lysine (high specificity for galactosyl acceptor)
Metals and ions: Co2+; Mn2+; not activated by Ca2+; not activated by Cu2+; not activated by Na+; not activated by K+, Pb2+; not activated by Mg2+; not activated by Cd2+
Inhibitors (-): EDTA
Source tissue: cartilage (cartilaginous ends of limb bone rudiments); embryo (embryo skin); skin (embryo skin)
pH optimum: 6
Temperature optimum: 37 °C (assay at)
Purification: skin, partial

Barber, A.J.; Jamieson, G.A. Characterization of membrane-bound collagen galactosyltransferase of human blood platelets (1971), Biochim. Biophys. Acta, 252, 546-552.
Organisms: Homo sapiens
Natural substrates and products: UDPgalactose + procollagen 5-hydroxy-L-lysine -> UDP + procollagen 5-(D-galactosyloxy)-L-lysine (incorporation of monosaccharide precursors into the heterosaccharide chains of collagen)
Substrates and products: no sugar donors: ADP-glucose, UDP-N-acetylglucosamine, UDP-N-acetylgalactosamine; no sugar donor: UDPglucose; no acceptors: transferrin, native fetuin; UDPgalactose + fetuin with sialic acid and galactose removed -> ? (33% of activity with bovine achilles tendon collagen with glucose and galactose residues removed); UDPgalactose + ovalbumin -> ? (17.9% of activity with bovine achilles tendon collagen with glucose and galactose residues removed); UDPgalactose + procollagen 5-hydroxy-L-lysine -> UDP + procollagen 5-(D-galactosyloxy)-L-lysine (bovine achilles tendon collagen with glucose and galactose residues removed); UDPgalactose + procollagen 5-hydroxy-L-lysine -> UDP + procollagen 5-(D-galactosyloxy)-L-lysine (high specificity for specific hydroxylysine residues in collagen); UDPgalactose + submaxillary glycoprotein with sialic acid removed -> ? (bovine submaxillary glycoprotein with sialic acid removed, 9.5% of activity with achilles tendon collagen with glucose and galactose residues removed)
Metals and ions: Ca2+ (20% of activation by Mg2+); Cd2+ (20% of activation by Mg2+); Co2+ (50% of activation by Mg2+); Mg2+ (50% of activation by Mg2+); Mn2+ (requirement); Mn2+ (optimal concentration: 15 mM); not activated by Cu2+; not activated by Zn2+; not activated by Hg2+; not activated by K+, Pb2+; not activated by Fe3+, Ba2+
Activators (+): Triton X-100 (0.1%, 2fold stimulation)
Inhibitors (-): Cu2+; not inhibited by Hg2+, acetylsalicylic acid, D-glucosamine, glutathione, ADP; p-hydroxymercuribenzoate (10 mM, 50% inhibition); Pb2+; UDP
Localisation: plasma membrane (blood platelet plasma membrane, may be buried in the interior of the membrane or located on its inner surface)
Source tissue: blood platelet (blood platelet plasma membranes)
pH optimum: 7.5
pH range: 5.5-9.5 (about half-maximal activity at pH 5.5 and 9.5)
Temperature optimum: 37 °C (assay at)

Risteli, L.; Myllylä, R.; Kivirikko, K.I. Partial purification and characterization of collagen galactosyltransferase from chick embryos (1976), Biochem. J., 155, 145-153.
Organisms: Gallus gallus
Protein: white Leghorn chicken
Natural substrates and products: intracellular post-translational modification in collagen biosynthesis
Substrates and products: no acceptor: native collagen; free thiol groups in the active centre; UDPgalactose + procollagen 5-hydroxy-L-lysine -> UDP + procollagen 5-(D-galactosyloxy)-L-lysine (triple helix conformation of native collagen at 30°C prevents glycosylation); UDPgalactose + procollagen 5-hydroxy-L-lysine -> UDP + procollagen 5-(D-galactosyloxy)-L-lysine (peptides derived from citrate soluble collagen by collagenase digestion, longer peptides are better substrates); UDPgalactose + procollagen 5-hydroxy-L-lysine -> UDP + procollagen 5-(D-galactosyloxy)-L-lysine (heat-denatured citrate-soluble rat skin collagen is a more effective substrate than gelatinized insoluble calf skin collagen); UDPgalactose + procollagen 5-hydroxy-L-lysine -> UDP + procollagen 5-(D-galactosyloxy)-L-lysine (gelatinized insoluble calf skin collagen); UDPgalactose + submaxillary glycoprotein with sialic acid removed -> ? (not porcine)
Metals and ions: Mn2+
Activators (+): dithiothreitol (0.5-5 mM: 20-30% activation); Triton X-100 (0.1%, 2fold stimulation)
Inhibitors (-): p-mercuribenzoate (strong, 0.007 mM: 50% inhibition)
KM: Km: 2-4 mg/ml, denatured citrate-soluble rat skin collagen; Km: 35-70 mg/ml, gelatinized insoluble calf skin collagen
Specific activity: 0.00093 µmol/min/mg
Localisation: membrane (associated with membrane structures)
Source tissue: cartilage; embryo (14-15 days old)
Molecular weight: 50000 Da (3 species of enzyme activity: 450000, 200000 and 50000 Da, gel filtration); 200000 Da (3 species of enzyme activity: 450000, 200000 and 50000 Da, gel filtration); 450000 Da (3 species of enzyme activity: 450000, 200000 and 50000 Da, possibly an aggregate of enzyme or enzyme with other proteins, gel filtration)
Temperature optimum: 37 °C (assay at)
Stability: unstable during purification
Purification: 50-150fold; partial

Carnicero, H.H.; Adamany, A.M.; Englard, S. Collagen glucosyl- and galactosyltransferases of cultured human fetal lung fibroblasts (1981), Arch. Biochem. Biophys., 210, 678-690.
Organisms: Homo sapiens
Natural substrates and products: intracellular post-translational modification in collagen biosynthesis
Substrates and products: no acceptor: thyroglobulin unit B; no acceptor: free hydroxylysine; UDP-alpha-D-galactose + calf skin collagen -> ?; UDPgalactose + ichthyocol -> ? (fish collagen ichthyocol as best substrate, peptides derived from collagenase- and pronase-digestion of ichthyocol are less effective); UDPgalactose + procollagen 5-hydroxy-L-lysine -> UDP + procollagen 5-(D-galactosyloxy)-L-lysine (acid-soluble calf skin collagen); UDPgalactose + procollagen 5-hydroxy-L-lysine -> UDP + procollagen 5-(D-galactosyloxy)-L-lysine (fish collagen ichthyocol as best substrate, peptides derived from collagenase- and pronase-digestion of ichthyocol are less effective, native collagens from swim bladder or calf skin are more efficient substrates than collagen glycopeptides); UDPgalactose + procollagen 5-hydroxy-L-lysine -> UDP + procollagen 5-(D-galactosyloxy)-L-lysine (bovine glomerular basement membranes with carbohydrate units removed, native less effective); UDPgalactose + procollagen 5-hydroxy-L-lysine -> UDP + procollagen 5-(D-galactosyloxy)-L-lysine (high specificity for specific hydroxylysine residues in collagen)
Metals and ions: Ca2+ (activates, 60% as effective as Mn2+); Mg2+ (activates, 20% as effective as Mn2+); Mn2+ (requirement); Mn2+ (optimal concentration: 5-10 mM); not activated by Cu2+; not activated by Zn2+; not activated by Co2+; not activated by Ni2+; not activated by Cd2+; not activated by Fe2+
KM: 0.028 mM for calf skin collagen (value based on actual amount of galactosylhydroxylysyl-residues in calf skin collagen); 0.049 mM for UDPgalactose (calf skin collagen as acceptor); 0.28 mM for ichthyocol (value based on actual amount of galactosylhydroxylysyl-residues in ichthyocol)
Source tissue: embryo; fetus; IMR-90 cell (fetal lung diploid fibroblasts, cell lines WI-38 and IMR-90); WI-38 cell (fetal lung diploid fibroblasts, WI-38 and IMR-90 cells)
pH optimum: 6-6.5 (2 pH-optima: 6-6.5 and 7.5-8); 7.5-8 (2 pH-optima: 6-6.5 and 7.5-8)
Temperature optimum: 37 °C (assay at)
Purification: partial, solubilized with Triton X-100

Risteli, L.; Myllylä, R.; Kivirikko, K.I. Affinity chromatography of collagen glycosyltransferases on collagen linked to agarose (1976), Eur. J. Biochem., 67, 197-202.
Organisms: Gallus gallus
Protein: white Leghorn chicken
Substrates and products: UDPgalactose + procollagen 5-hydroxy-L-lysine -> UDP + procollagen 5-(D-galactosyloxy)-L-lysine (denatured citrat-soluble rat skin collagen; product: beta-glycosidic bond)
Metals and ions: Mn2+
Specific activity: 0.0147 µmol/min/mg
Source tissue: embryo (14-15 days old)
Temperature optimum: 37 °C (assay at)
Stability: gel filtration inactivates
Purification: 1000fold; partial

Risteli, L. Further characterization of collagen galactosyltransferase from chick embryos (1978), Biochem. J., 169, 189-196.
Organisms: Gallus gallus
Protein: white Leghorn chicken
Natural substrates and products: collagen biosynthesis
Substrates and products: no acceptor: free hydroxylysine; UDPgalactose + procollagen 5-hydroxy-L-lysine -> UDP + procollagen 5-(D-galactosyloxy)-L-lysine (gelatinized insoluble calf skin collagen)
Metals and ions: Mn2+ (requirement); Mn2+ (optimal concentration: 2-2.5 mM); not activated by Co2+; not activated by Mg2+; not activated by Fe2+
Activators (+): dithiothreitol (20 mM, activates); Nonidet P-40 (activates); Triton X-100 (0.1%, 2fold stimulation); Urea (2 mM, activates)
Inhibitors (-): ADP; AMP; ATP; CDP; Co2+ (6 mM: 50% inhibition); concanavalin A (0.3 M methyl-alpha-D-glucopyranoside protects, but not galactose); Galactosylhydroxylysine; GDP; gelatinized calf skin collagen (above 60 mg/ml); human renal basement membrane collagen (glucose-free); hydroxylysine (weak); Mn2+ (above 2.5 mM); not inhibited by lysine, free monosaccharides, 1 mM lactose, 1 mM sucrose, 2 mM uridine; UDP; UDPgalacturonate; UDPglucose; UDPglucuronate; UMP
KM: Km: 16 mg/ml, gelatinized calf skin collagen; 0.02-0.023 mM for UDPgalactose
Localisation: endoplasmic reticulum cisterna (presumed location within); membrane (associated with membrane structures)
Source tissue: embryo (14-15 days old)
Post-translational modification: glycoprotein (presence of carbohydrate units in enzyme molecule)
Temperature optimum: 37 °C (assay at)
Stability: highly labile enzyme, DTT stabilizes during purification, 0.25 M or 0.1 M galactose or glycerol 25% v/v do not stabilize; unstable during purification
Storage: -20°C, 50% v/v ethylene glycol, several weeks, stable; 4°C, unstable to storage, urea, galactose, Triton X-100, glycerol or ethylene glycol do not stabilize
Organic solvents: Ethylene glycol (50% v/v, stable to)
Purification: 250-300fold; optimal extraction requires high concentrations of detergent and salt

Myllylä, R.; Risteli, L.; Kivirikko, K.I. Assay of collagen-galactosyltransferase and collagen-glucosyltransferase activities and preliminary characterization of enzymic reactions with transferases from chick-embryo cartilage (1975), Eur. J. Biochem., 52, 401-410.
Organisms: Gallus gallus
Substrates and products: no acceptor: free hydroxylysine; UDPgalactose + procollagen 5-hydroxy-L-lysine -> UDP + procollagen 5-(D-galactosyloxy)-L-lysine (dialyzable peptides prepared by collagenase digestion of bovine Achilles tendon collagen); UDPgalactose + procollagen 5-hydroxy-L-lysine -> UDP + procollagen 5-(D-galactosyloxy)-L-lysine (gelatinized insoluble calf skin collagen)
Metals and ions: Co2+ (5.3% as effective as Mn2+); Fe2+ (activates, 2.7% as effective as Mn2+); Mg2+ (12.2% as effective as Mn2+); Mn2+ (requirement); Mn2+ (optimal concentration: 10 mM); not activated by Ca2+; not activated by Cu2+; not activated by Zn2+; not activated by Ni2+
KM: kinetic study; Km: 150 mg/ml, gelatinized calf skin collagen; 0.03 mM for UDPgalactose
Source tissue: cartilage (embryo cartilage); embryo (embryo cartilage); embryo (14-15 days old)
pH optimum: 7 (about)
Temperature optimum: 37 °C (assay at)
Purification: partial

Salo, A.M.; Cox, H.; Farndon, P.; Moss, C.; Grindulis, H.; Risteli, M.; Robins, S.P.; Myllylae, R. A connective tissue disorder caused by mutations of the lysyl hydroxylase 3 gene (2008), Am. J. Hum. Genet., 83, 495-503.
Organisms: Homo sapiens
Function: malfunction (disorders of LH3 with a unique phenotype causing severe morbidity as a result of feauters that overlap with collagen disorders); physiological function (forms part of the many posttranslational modifications required during collagen biosynthesis)
Source tissue: lymphoblastoid cell line; serum
Variants: A668G, higher apparent molecular mass, about 90% reduced collagen galctosyltransferase activity and reduced glucosyltransferase activity, EC 2.4.1.66, about 50% decreased lysyl hydroxylase activity, EC 1.14.11.4; delT2071, lower apparent molecular mass, about 60% reduced collagen galctosyltransferase activity and reduced glucosyltransferase activity, EC 2.4.1.66, complete loss of lysyl hydroxylase activity, EC 1.14.11.4
Molecular weight: 80000 Da (value about, Western blot)

Risteli, M.; Ruotsalainen, H.; Salo, A.M.; Sormunen, R.; Sipilae, L.; Baker, N.L.; Lamande, S.R.; Vimpari-Kauppinen, L.; Myllylae, R. Reduction of lysyl hydroxylase 3 causes deleterious changes in the deposition and organization of extracellular matrix (2009), J. Biol. Chem., 284, 28204-28211.
Organisms: Homo sapiens, Mus musculus
Protein: PLOD3 (O60568) [Homo sapiens]
Source tissue: embryonic fibroblast [Mus musculus]; skin fibroblast [Homo sapiens]
Names used: lysyl hydroxylase 3 [Mus musculus, Homo sapiens]

Wang, C.; Kovanen, V.; Raudasoja, P.; Eskelinen, S.; Pospiech, H.; Myllylae, R. The glycosyltransferase activities of lysyl hydroxylase 3 (LH3) in the extracellular space are important for cell growth and viability (2009), J. Cell. Mol. Med., 13, 508-521.
Organisms: Homo sapiens
Localisation: extracellular
Source tissue: CCD-19LU cell; embryonic kidney cell line; fibrosarcoma cell line; HEK-293 cell; HT-1080 cell; lung fibroblast cell line; MG-63 cell; osteosarcoma cell
Variants: A187D/A189D (30 kDa His-tagged amino-terminal fragment with mutations shows 2% glycosyltransferase activity of wild type fragment); LH-deficient mutant, deficiency of LH3 glycosyltransferase activity decreases cell growth and increases lethality; overexpression of LH3, increased hydroxylation of lysyl residues and increased galactosylation and glucosylation of hydroxylysyl residues
Molecular weight: 85000 Da (SDS-PAGE)
Cloning: overexpression in HT-1080 cells, expression of fragments in Escherichia coli; wild-type protein and His-tagged version expressed in fibrosarcoma cells HT-1080, 30 kDa His-tagged amino-terminal fragment (amino acid residue 25-290) with glycosyltransferase activity expressed in Escherichia coli
Purification: Ni-NTA-agarose
Names used: hydroxylysyl galactosyltransferase; lysyl hydroxylase 3

Schegg, B.; Huelsmeier, A.J.; Rutschmann, C.; Maag, C.; Hennet, T. Core glycosylation of collagen is initiated by two beta(1-O)galactosyltransferases (2009), Mol. Cell. Biol., 29, 943-952.
Organisms: Gallus gallus, Homo sapiens
Protein: COLGALT2 (Q8IYK4), COLGALT1 (Q8NBJ5) [Homo sapiens]
Substrates and products: UDP-galactose + bovine collagen type I (deglycosylated) -> UDP + ? [Homo sapiens]
KM: KM-value 13.6 g/l for substrate bovine collagen type I (deglycosylated) [Homo sapiens]; KM-value 9.8 g/l for substrate bovine collagen type I (deglycosylated) [Homo sapiens]; 0.01877 mM for UDP-galactose [Homo sapiens]; 0.03353 mM for UDP-galactose [Homo sapiens]
Source tissue: brain [Homo sapiens]; fibroblast [Homo sapiens]; heart [Homo sapiens]; lung [Homo sapiens]; placenta [Homo sapiens]; skeletal muscle [Homo sapiens]; spleen [Homo sapiens]
Cloning: recombinant baculoviruses are produced in Spodoptera frugiperda Sf9 cells [Homo sapiens]
Purification: affinity chromatography [Gallus gallus]
Names used: beta(1-O)galactosyltransferase [Gallus gallus, Homo sapiens]; collagen galactosyltransferase [Gallus gallus, Homo sapiens]; GLT25D1 [Gallus gallus, Homo sapiens]; GLT25D2 [Gallus gallus, Homo sapiens]

Liefhebber, J.; Punt, S.; Spaan, W.; van Leeuwen, H. The human collagen beta(1-O)galactosyltransferase, GLT25D1, is a soluble endoplasmic reticulum localized protein (2010), BMC Cell Biol., 11, 33.
Organisms: Homo sapiens
Protein: COLGALT1 (Q8NBJ5)
Localisation: endoplasmic reticulum lumen
Post-translational modification: glycoprotein
Cloning: epitope-tagged proteins expressed in human hepatoma cell line Huh7
Names used: collagen beta(1-O)galactosyltransferase; GLT25D1; glycosyl transferase25domain 1

Perrin-Tricaud, C.; Rutschmann, C.; Hennet, T. Identification of domains and amino acids essential to the collagen galactosyltransferase activity of GLT25D1 (2011), PLoS ONE, 6, e29390.
Organisms: Homo sapiens
Protein: COLGALT1 (Q8NBJ5)
Substrates and products: denatured collagen type I + UDP-alpha-D-galactose -> UDP + galactosylated collagen type I
Variants: D166A/D168A (inactive protein); D336S (lightly decreased activity); D461A/D463A (inactive protein); D585A/D587A (wild type activity); P292N (lightly decreased activity)
Cloning: chimeric proteins (GLT25D1-cerebral endothelial cell adhesion molecule (CEECAM1)) expressed in SF-9 cell
Names used: beta1,O galactosyltransferase GLT25D1; collagen galactosyltransferase GLT25D1

Gilkes, D.M.; Bajpai, S.; Wong, C.C.; Chaturvedi, P.; Hubbi, M.E.; Wirtz, D.; Semenza, G.L. Procollagen lysyl hydroxylase 2 is essential for hypoxia-induced breast cancer metastasis (2013), Mol. Cancer Res., 11, 456-466.
Organisms: Homo sapiens
Protein: PLOD2 (O00469)
Natural substrates and products: UDP-alpha-D-galactose + procollagen 5-hydroxy-L-lysine -> UDP + procollagen 5-(D-galactosyloxy)-L-lysine
Function: malfunction (enzyme knockdown in breast cancer cells inhibits local tissue invasion); metabolism (procollagen lysyl hydroxylase 2 is required for the biogenesis of collagen); physiological function (procollagen lysyl hydroxylase 2 is essential for hypoxia-induced breast cancer metastasis. The enzyme is critical for fibrillary collagen formation by breast cancer cells, increases tumor stiffness, and is required for metastasis to lymph nodes and lungs)
Expression: up-regulated (PLOD2 mRNA is induced greater than 4fold by hypoxia within 12 h and remains elevated for 72 hours of continuous hypoxia)
Source tissue: MDA-MB-231 cell; MDA-MB-435 cell
Application: medicine (high enzyme expression in breast cancer biopsies is associated with increased risk of mortality)
Names used: PLOD2; procollagen lysyl hydroxylase 2

Malfait,F.; Kariminejad, A.; Van Damme,T.; Gauche, C.; Syx, D.; Merhi-Soussi, F.; Gulberti, S.; Symoens, S.; Vanhauwaert, S.; Willaert, A.; Bozorgmehr, B.; Kariminejad, M.H.; Ebrahimiadib, N.; Hausser, I.; Huysseune, A.; Fournel-Gigleux, S.; De Paepe, A. Defective initiation of glycosaminoglycan synthesis due to B3GALT6 mutations causes a pleiotropic Ehlers-Danlos-Syndrome-like connective tissue disorder (2013), Am. J. Hum. Genet., 92, 935-945.
Organisms: Homo sapiens
Variants: D207H (the mutation is associated with skin fragility, delayed wound healing, joint hyperlaxity and contractures, muscle hypotonia, intellectual disability, and a spondyloepimetaphyseal dysplasia with bone fragility and severe kyphoscoliosis); G217S (the mutation is associated with skin fragility, delayed wound healing, joint hyperlaxity and contractures, muscle hypotonia, intellectual disability, and a spondyloepimetaphyseal dysplasia with bone fragility and severe kyphoscoliosis)
Names used: B3GALT6; beta3GalT6; galactosyltransferase II

Ishikawa, Y.; Baechinger, H.P. An additional function of the rough endoplasmic reticulum protein complex prolyl 3-hydroxylase 1-cartilage-associated protein-cyclophilin B: the CXXXC motif reveals disulfide isomerase activity in vitro (2013), J. Biol. Chem., 288, 31437-31446.
Organisms: Gallus gallus
Function: metabolism (P3H1 in complex with cartilage-associated protein and cyclophilin B can function as a disulfide isomerase in the rough endoplasmic reticulum)
Source tissue: embryo
Names used: P3H1; prolyl 3-hydroxylase 1

Risteli, M.; Ruotsalainen, H.; Bergmann, U.; Venkatraman Girija, U.; Wallis, R.; Myllylae, R. Lysyl hydroxylase 3 modifies lysine residues to facilitate oligomerization of mannan-binding lectin (2014), PLoS ONE, 9, e113498.
Organisms: Homo sapiens
Natural substrates and products: UDP-alpha-D-galactose + procollagen 5-hydroxy-L-lysine -> UDP + procollagen 5-(D-galactosyloxy)-L-lysine
Substrates and products: LH3 is the only enzyme capable of glucosylating the galactosylhydroxylysine residues in proteins with a collagenous domain
Function: metabolism (the enzyme is commonly involved in biosynthesis of collagenous proteins)
Cloning: expressed in MEF cells
Names used: LH3; lysyl hydroxylase 3 (a multifunctional protein with lysyl hydroxylase, collagen galactosyltransferase and glucosyltransferase activities)

Webster, J.A.; Yang, Z.; Kim, Y.H.; Loo, D.; Mosa, R.M.; Li, H.; Chen, C. Collagen beta (1-O) galactosyltransferase 1 (GLT25D1) is required for the secretion of high molecular weight adiponectin and affects lipid accumulation (2017), Biosci. Rep., 37, BSR20170105 .
Organisms: Homo sapiens, Mus musculus
Protein: COLGALT1 (Q8NBJ5) [Homo sapiens]; Colgalt1 (Q8K297) [Mus musculus]
Function: physiological function (knockdown of GLT25D1 HEK cells modified for the stable expression of adiponectin (Adipo-HEK cell) as well as in Simpson Golabi-Behmel-Syndrome adipocytes (SGBS) causes a significant decrease in high-molecular-weight adiponectin in Adipo-HEK cells with no change in total adiponectin. Knockdown in the SGBS cells caused an increase in lipid accumulation yet inhibits adipogenesis. Adiponectin forms a protein complex with lysyl hydroxylase 3 and GLT25D1. The intracellular retention of lysyl hydroxylase 3 is dependent on GLT25D1) [Homo sapiens]; physiological function (mice fed a standard chow or high-fat diet for 5 weeks show significantly decreased level of GLT25D1 which coincides with a decrease in high-molecular-weight adiponectin) [Mus musculus]
Source tissue: HEK-293 cell [Homo sapiens]
Names used: COLGALT1 [Mus musculus]

Baumann, S.; Hennet, T. Collagen accumulation in osteosarcoma cells lacking GLT25D1 collagen galactosyltransferase (2016), J. Biol. Chem., 291, 18514-18524 .
Organisms: Homo sapiens
Protein: COLGALT2 (Q8IYK4), COLGALT1 (Q8NBJ5) (COLGALT2 (Q8IYK4): isoform GLT25D2; COLGALT1 (Q8NBJ5): isoform GLT25D1)
Function: physiological function (loss of GLT25D1 leads to increased expression and intracellular accumulation of collagen type I. Inactivation of the GLT25D1 gene results in a compensatory induction of isoform GLT25D2 expression. Loss of GLT25D1 decreases collagen glycosylation by up to 60% but does not alter collagen folding and thermal stability. Cells harboring individually inactivated GLT25D1 and GLT25D2 genes can be recovered and maintained in culture, cell clones with simultaneously inactive GLT25D1 and GLT25D2 genes cannot be grown); physiological function (loss of GLT25D2 has no effect on collagen secretion. Inactivation of the GLT25D1 gene results in a compensatory induction of isoform GLT25D2 expression. Cells harboring individually inactivated GLT25D1 and GLT25D2 genes can be recovered and maintained in culture, cell clones with simultaneously inactive GLT25D1 and GLT25D2 genes cannot be grown)
Source tissue: MG-63 cell; SAOS-2 cell; U2-OS cell
Names used: COLGALT1; COLGALT2; GLT25D1; GLT25D2

Scietti, L.; Chiapparino, A.; De Giorgi, F.; Fumagalli, M.; Khoriauli, L.; Nergadze, S.; Basu, S.; Olieric, V.; Cucca, L.; Banushi, B.; Profumo, A.; Giulotto, E.; Gissen, P.; Forneris, F. Molecular architecture of the multifunctional collagen lysyl hydroxylase and glycosyltransferase LH3 (2018), Nat. Commun., 9, 3163 .
Organisms: Homo sapiens
Protein: PLOD3 (O60568) (PLOD3 (O60568): multifunctional, catalyzes reactions of EC 1.14.11.4, EC 2.4.1.50, EC 2.4.1.66)
Natural substrates and products: UDP-alpha-D-galactose + [procollagen]-(5R)-5-hydroxy-L-lysine -> UDP + [procollagen]-(5R)-5-O-(beta-D-galactosyl)-5-hydroxy-L-lysine
Substrates and products: UDP-alpha-D-galactose + [procollagen]-(5R)-5-hydroxy-L-lysine -> UDP + [procollagen]-(5R)-5-O-(beta-D-galactosyl)-5-hydroxy-L-lysine (human lysyl hydroxylase 3 (LH3/PLOD3) is a multifunctional collagen lysyl hydroxylase and glycosyltransferase LH3. Two distinct catalytic sites at the N- and C-terminal boundaries of each monomer are separated by an accessory domain. Collagen glucosyltransferase (EC 2.4.1.66) and procollagen galactosyltransferase (EC 2.4.1.50) activities localize at the N-terminus of the enzyme, whereas the lysyl hydroxylase activity (EC 1.14.11.4) is segregated at the LH3 C-terminus)
Metals and ions: Fe2+ (contributes to the overall enzyme stabilization, enzymatic activity peaks at 25 microM Fe2+)
Subunits: dimer (two distinct catalytic sites at the N- and C-terminal boundaries of each monomer are separated by an accessory domain. Dimerization is essential for lysyl hydroxylase activity, whereas disruption of physiological dimers does not significantly perturb the N-terminal glycosyltransferase activities of LH3)
Crystal structure: sitting drop vapor diffusion method, crystal structures of full-length human LH3 in complex with cofactors and donor substrates provide a molecular understanding of the biochemical knowledge underlying the multiple functions of this enzyme; structures of full-length human LH3 in complex with cofactors and donor substrates. LH3 has three domains encompassing multiple catalytic sites and forms elongated tail-to-tail dimers showing two distinct catalytic sites at the N- and C-terminal boundaries of each monomer. The glycosyltransferase domain displays distinguishing features compared to other known glycosyltransferases. Known disease-related mutations map in close proximity to the catalytic sites
Cloning: expression from HeLa cell lines and from transient HEK293 cells
Names used: LH3; LH3/PLOD3; multifunctional procollagen lysine hydroxylase and glycosyltransferase; PLOD3